Curated chemical-gene interactions, Comparative Toxicogenomics Database
Organism: Caenorhabditis elegans

The compound results in decreased expression of mRNA:
- abce-1, abch-1, abt-6, acdh-7, acox-1.2, acox-1.4, acox-1.5, acs-1, acs-17, cyp-13A10, cyp-13A5, cyp-14A2, cyp-33C5, cyp-33C6, cyp-33C7, cyp-33E2, cyp-35A2, cyp-35A3, cyp-36A1, cyp-44A1, fasn-1, hadb-1, mrp-1, mrp-7, pgp-14, pgp-4, pgp-5, pgp-8, pmp-1, pmp-5, srdf-2.1, srdf-2.2, stdh-4, ugt-55, wht-1, wht-3 (PMID 25644961)

Effects on cell and tissue processes:
- the compound results in decreased multicellular organism reproduction (PMID 25644961)

Compound: Lithium Carbonate (MeSH D016651)
